SnoRD126 activates the PI3K-AKT signaling pathway through FGFR2 and snoRD50A/B and affects the MAPK signaling cascades
Targeting snoRNAs as an emerging method of therapeutic development for cancer. Di Zhang, et al. Am J Cancer Res. 2019;9(8):1504-1516. PMC6726984, F2

SnoRD126 activates the PI3K-AKT signaling pathway through FGFR2 and snoRD50A/B and affects the MAPK signaling cascades. The expression level of snoRD126 is positively correlated with FGFR2. It contains tyrosine kinase residues which are auto-phosphorylated through binding its ligand. Being of activated, the phosphorylated residues on tyrosine kinase binding site provide binding sites for the SH2 domain of p85. Activation of PI3K induces an alteration of PIP2 to PIP3. PIP3 functions as a second messenger when it is combined with the PH domain of AKT, leading to activation of AKT. The activation is also required members of AGC protein kinase family-PDK1 (phosphoinositide dependent kinase-1) and PDK2 (phosphoinositide dependent kinase-2) which phosphorylate residues on Thr308 and Ser473 of AKT protein, respectively. The deletion of snoRD50A/B increases the binding of GTP and K-Ras, leading to the activation of K-Ras. The activation of K-Ras activates the mitogen-activated protein kinase (MAPK) signaling cascades. It is consisted of the MAP kinase kinase kinase (MAP3K), the MAP kinase kinase (MAP2K) and MAPK. They are phosphorylated in cascades order, thereby transmitting upstream signals to downstream responders.

Possible Homo sapiens genes, matched automatically to the figure's text: SNORD126, PDK2, MYC, E2F1, FGFR2
